Text mining of the figure suggests these Homo sapiens genes: EGFR, EGF, MTOR

Caption: HPVs infect host epithelial cells (keratinocytes) by interacting with different cell surface receptors such as integrin and heparan sulfate proteoglycans (HSPGs). The HPVs replicate themselves using the host cell replication apparatus to express E6/E7/E5 oncoproteins to immortalize the infected cells not only by inhibiting tumour suppressors p53 and Rb and decreasing apoptosis, but also importantly by activating the PI3K/Akt/mTOR signalling pathway. All these processes enhance cell proliferation leading to the carcinogenesis. Solid line: stimulatory influence; Dashed line: inhibitory influence; ⊗: defective process.
Paper: The role of the PI3K/Akt/mTOR signalling pathway in human cancers induced by infection with human papillomaviruses. Lifang Zhang, et al. Mol Cancer. 2015;14:87. PMC4498560, F1
Pathway figure: HPVs infect host epithelial cells (keratinocytes) by interacting with different cell surface receptors such as integrin and heparan sulfate proteoglycans (HSPGs)
